Organism: Mus musculus

Ligands in cell-cell communication lists:
- Cadm3 (Cell adhesion molecule 3): listed by NicheNet v1; predicted
- Clstn1 (Calsyntenin-1): listed by NicheNet v1; predicted
- Fgf13 (Fibroblast growth factor 13): listed by NicheNet v1; predicted
- L1cam (Neural cell adhesion molecule L1): listed by NicheNet v1; predicted
- Mapt (Microtubule-associated protein tau): listed by NicheNet v1; predicted
- Nectin1 (Nectin-1): listed by NicheNet v1; predicted
- Tslp (Thymic stromal lymphopoietin): listed by NicheNet v1; predicted

Receptor: Prnp
Protein name: Major prion protein